NGFRAP1: innate immunity interactions
Curated in InnateDB. Organism: Homo sapiens.

NGFRAP1 physically interacts with TSC1 (physical interaction). two hybrid, PMID 17355907